Alginic Acid
Homo sapiens, Comparative Toxicogenomics Database, MeSH D000077322

Alginic Acid results in increased expression of mRNA:
- ACAN, COL10A1 (PMID 16371897)

Interactions in context:
- Alginic Acid inhibits the reaction [TNF protein results in increased expression of ICAM1 protein] (PMID 12723939)
- Alginic Acid inhibits the reaction [TNF protein results in increased abundance of Hydrogen Peroxide] (PMID 12723939)
- Alginic Acid inhibits the reaction [TNF protein results in increased abundance of Nitric Oxide] (PMID 12723939)
